The asparagine biosynthesis pathway from the reconstructed metabolic network of Saccharomyces Cerevisiae 18
Automation of gene assignments to metabolic pathways using high-throughput expression data. Liviu Popescu, et al. BMC Bioinformatics. 2005;6:217-217. PMC1239907, F7

The asparagine biosynthesis pathway from the reconstructed metabolic network of Saccharomyces Cerevisiae 18. Reproduced with permission from Cold Spring Harbor Laboratory ©2004 (Duarte et al. 2004 [18]). The part that overlaps with the MetaCyc asparagine biosynthesis pathway is circled.
